Pathway figure: Insight into the mechanisms of Cd(II) on significantly enhancing rhizobacterial ACC deaminase activity in Cd-tolerant Ensifer morelensis A23T
Paper: Insight into the mechanisms of Cd(II) on significantly enhancing rhizobacterial ACC deaminase activity in Cd-tolerant Ensifer morelensis A23T. Xin Huang, et al. BMC Microbiol. 2026;26(NA). PMC13019925, F9

Caption: Potential regulatory pathways of ACC deaminase in the cells of strain A23T responding to Cd2+ stress
